bisphenol B
Homo sapiens, Comparative Toxicogenomics Database, MeSH C492482

Bisphenol B results in increased expression of protein:
- AACS, AARS1, ABAT, ABCD1, ABCD3, ABCE1, ABCF1, ABCF3, ABHD10, ABHD15, ABHD5, ACAA1, ACAA2, ACACA, ACACB, ACAD10, ACAD11, ACAD8, ACAD9, ACADM, ACADS, ACADSB, ACADVL, ACAT1, ACAT2, ACBD3, ACIN1, ACLY, ACO1, ACO2, ACOT1, ACOT9, ACOX1, ACP2, ACSF2, ACSL1, ACSL3, ACSL4, ACSL5, ACSS2, ACTA2, ACTB, ACTN1, ACTN4, ACTR2, ACTR3, ACY1, ACYP2, ADAMTS1, ADAMTSL1, ADD1, ADH1B, ADH5, ADI1, ADIPOQ, ADK, AFG3L2, AGL, AGPAT2, AGPS, AHCYL1, AHNAK, AHNAK2, AIFM1, AIFM2, AIMP2, AK1, AK2, AK3, AK4, AKAP12, AKR1B1, AKR1C1, AKR1C2, AKR1C3, AKT2, ALDH1A2, ALDH1A3, ALDH1B1, ALDH1L1, ALDH1L2, ALDH2, ALDH3A2, ALDH4A1, ALDH7A1, ALDH9A1, ALDOA, ALDOC, ALG5, ALYREF, AMDHD2, AMPH, ANK2, ANKFY1, ANO10, ANO6, ANP32B, ANPEP, ANXA1, ANXA11, ANXA2, ANXA4, ANXA6, ANXA7, AOC3, AOX1, AP1B1, AP1G1, AP1M1, AP2A1, AP2M1, AP2S1, AP3D1, APBB1IP, APEH, APMAP, APOC1, APOE, APOL2, APPL2, APRT, ARCN1, ARF4, ARF6, ARFGAP1, ARFGEF2, ARFIP1, ARHGAP1, ARHGEF2, ARL1, ARL6IP5, ARL8B, ARMCX3, ARPC1B, ARPC3, ARPC4, ARPC5, ARRB1, ARSA, ASAH1, ASNS, ASPH, ASS1, ATAD3B, ATE1, ATG3, ATG7, ATL3, ATP13A1, ATP1A1 (PMID 34186270)
- ATP1B3, ATP2A2, ATP2B1, ATP2B4, ATP5F1A, ATP5F1B, ATP5F1C, ATP5F1E, ATP5IF1, ATP5ME, ATP5MF-PTCD1, ATP5PB, ATP5PO, ATP6V0C, ATP6V0D1, ATP6V1A, ATP6V1E1, ATXN2, B2M, BABAM1, BAG2, BAG6, BASP1, BAX, BCAT1, BCCIP, BCKDHB, BCLAF1, BDH2, BECN1, BLVRA, BLVRB, BPNT2, BSG, BST1, BTF3, BUB3, BZW1, C19orf12, C1QBP, CA5B, CACNA2D1, CACYBP, CALB2, CALCOCO2, CALD1, CALM2, CALR, CALU, CAMK2D, CAND1, CAP1, CAPG, CAPN2, CAPN5, CAPNS1, CAPRIN1, CAPZA2, CAPZB, CARHSP1, CARS1, CARS2, CASP3, CAT, CAV1, CAV2, CAVIN1, CAVIN2, CAVIN3, CBR1, CBX3, CBX5, CCDC124, CCDC80, CCN1, CCT2, CCT3, CCT4, CCT5, CCT6A, CCT7, CCT8, CD109, CD248, CD276, CD36, CD44, CD47, CD59, CD63, CD81, CD99, CD99L2, CDC37, CDC42, CDC5L, CDH13, CDIPT, CDK5RAP3, CDKN2C, CDV3, CEPT1, CES1, CES2, CHCHD3, CHCHD4, CHMP6, CHORDC1, CHP1, CIRBP, CKAP4, CKAP5, CKB, CLIC1, CLIC4, CLINT1, CLIP1, CLMN, CLPP, CLPTM1, CLPX, CLTA, CLTC, CMBL, CNDP2, CNN3, CNP, COASY, COL12A1, COL1A1, COL1A2, COL3A1, COL4A1, COL4A2, COL5A1, COL5A3, COL6A1, COL6A2, COL6A3, COMMD1, COMT, COPA, COPB1, COPB2, COPG1, COPS2, COPS4, COPZ2, COQ9, COTL1 (PMID 34186270)
- COX4I1, COX6C, COX7A2, COX7C, COXFA4, CPNE3, CPPED1, CPQ, CPT1A, CPT2, CRABP2, CRAT, CRKL, CRYZ, CS, CSAD, CSE1L, CSNK2A1, CSPG4, CSRP1, CSRP2, CTHRC1, CTNNA1, CTNND1, CTSA, CTSB, CTSD, CTSK, CTSZ, CTTN, CUL4B, CYB5A, CYB5R3, CYBRD1, CYC1, CYCS, CYFIP1, CYP1B1, CYP51A1, CYRIB, CZIB, DAB2, DAD1, DAG1, DAP3, DARS1, DARS2, DAZAP1, DBN1, DBT, DCN, DCTN3, DCTN4, DCXR, DDOST, DDT, DDX1, DDX19B, DDX24, DDX3X, DDX3Y, DDX6, DECR1, DECR2, DERL1, DGKA, DHCR24, DHCR7, DHRS11, DHRS3, DHRS4, DHRS7, DHRS7B, DHX15, DIABLO, DKC1, DLAT, DLD, DLST, DNAJB12, DNAJB4, DNAJC10, DNAJC3, DNAJC30, DNPH1, DOCK11, DPAGT1, DPM1, DPM3, DPP4, DPP7, DPY19L1, DPYSL2, DPYSL3, DPYSL4, DTYMK, DYNC1H1, DYNC1LI1, DYNLT1, EARS2, ECH1, ECHDC1, ECHDC3, ECHS1, ECI1, ECPAS, EEA1, EEF1A1, EEF1E1-BLOC1S5, EEF2, EFTUD2, EHBP1, EHD1, EHD2, EIF1AX, EIF2A, EIF2B1, EIF2B4, EIF2S1, EIF2S2, EIF2S3, EIF3B, EIF3H, EIF3I, EIF3L, EIF4A1, EIF4A2, EIF4A3, EIF5, EIF5B, EIF6, ELAVL1, ELMO2, ELMOD2, ELOVL1, EMC1, EMC10, EMC7, EMD, EMILIN1, EML2, EML4, ENO1, ENOSF1, EPB41L1, EPB41L2, EPB41L3, EPHX1, EPRS1, EPS8 (PMID 34186270)
- ERAP1, ERC1, ERGIC1, ERGIC3, ERI3, ERLIN1, ERLIN2, ERP29, ERP44, ESYT1, ESYT2, ETF1, ETFA, ETFB, ETFDH, ETHE1, EXOC2, EXOC4, EXOC5, FABP3, FABP4, FAF2, FAH, FAHD1, FAM114A1, FAM114A2, MIMS2, TSLIG3A, FAP, FARSA, FARSB, FASN, FAU, FBLN2, FBN1, FBN2, FDPS, FDX1, FDXR, FECH, FEN1, FH, FHL1, FHL2, FHOD1, FIS1, FKBP10, FKBP4, FKBP5, FKBP7, FKBP8, FLII, FLNA, FLNB, FLNC, FLOT2, FN1, FNTA, FSCN1, FSTL1, FTH1, FUBP3, FYCO1, G6PD, GADD45GIP1, GALM, GALNT2, GANAB, GAPDH, GARS1, GART, GATD3B, GBA1, GBE1, GBP1, GCDH, GCLC, GCN1, GCSH, GDI1, GDI2, GFM1, GFM2, GFPT1, GFUS, GGCT, GGH, GLB1, GLG1, GLIPR2, GLO1, GLS, GLUD1, GLUL, GMPS, GNA11, GNAI1, GNAI2, GNAS, GNB1, GNB4, GNPAT, GNPDA1, GNPNAT1, GNS, GOLGB1, GOLT1B, GON7, GORASP2, GOSR2, GOT1, GOT2, GPAM, GPD1, GPD1L, GPNMB, GPX7, GPX8, GREM1, GRHPR, GRPEL1, GSK3B, GSN, GSPT1, GSS, GSTK1, GSTM2, GSTM3, GSTO1, GSTP1, GSTZ1, GUSB, GYG1, GYG2, GYS1, H1-0, H1-10, H1-3, H1-4, H1-5, H2AC20, H2AX, H2AZ2, H2BC18, H2BC20P, HACL1, HACL2, HADH, HADHA, HADHB (PMID 34186270)
- HARS1, HBB, HDAC2, HDGF, HDHD5, HDLBP, HEBP2, HERC4, HEXB, HGS, HIBADH, HIBCH, HK1, HK2, HLA-A, HM13, HMGA1, HMGA2, HMGB1, HMGB2, HMGCL, HMGCS1, HMGN1, HMGN2, HMGN4, HMOX1, HMOX2, HNMT, HNRNPA0, HNRNPA1, HNRNPA2B1, HNRNPA3, HNRNPC, HNRNPD, HNRNPDL, HNRNPK, HNRNPM, HNRNPU, HNRNPUL1, HNRNPUL2, HOOK3, HP, HP1BP3, HPRT1, HSD11B1, HSD17B10, HSD17B12, HSD17B4, HSDL2, HSP90AA1, HSP90AB1, HSP90B1, HSPA1B, HSPA2, HSPA5, HSPA8, HSPA9, HSPB6, HSPD1, HSPG2, HTATIP2, HTRA1, HTRA2, HYOU1, IAH1, IDH1, IDH2, IDH3A, IDH3B, IDH3G, IDI1, IFI16, IGF2BP2, IGF2BP3, IGF2R, IGFBP5, ILK, IMPA1, IMPDH2, INF2, IPO4, IPO5, IPO7, IQGAP1, IRAG2, ITGA5, ITGA6, ITGAV, ITGB1, ITGB5, ITPA, ITSN1, IVD, KCTD12, KDELR1, KHDRBS1, KPNA4, KPNA6, KPNB1, KRT1, KRT10, KRT18, KRT19, KRT2, KRT7, KRT79, KRT8, KTN1, KYAT3, LACTB2, LAMA4, LAMC1, LAMP1, LAMP2, LAMTOR1, LAMTOR2, LANCL1, LANCL2, LAP3, LARP1, LARS1, LASP1, LDHA, LDHB, LEMD2, LETM1, LGALS3BP, LIMA1, LIPA, LIPE, LMAN1, LMAN2, LMCD1, LMNA, LMNB1, LMNB2, LNPEP, LNPK, LONP1, LOX, LOXL2, LPCAT3, LPL, LPP, LRPAP1, LRPPRC, LRRC59, LRRFIP1, LSM2, LSM4 (PMID 34186270)
- LSS, LTA4H, LTBP1, LTBP2, LUC7L3, LYPLA1, LYPLAL1, LZIC, MACROH2A1, MAGT1, MAN2B1, MAP1A, MAP1B, MAP1LC3B, MAP2K1, MAP2K2, MAP4, MAPK3, MAPRE3, MARCKS, MARCKSL1, MARS1, MAVS, MBNL1, MBOAT7, MCAM, MCCC1, MCCC2, MDH1, MDH2, ME1, ME2, ME3, MECR, MEST, MFAP2, MFF, MGLL, MGST1, MGST3, MIA3, MID1IP1, MLST8, MMAA, MMAB, MME, MMP14, MMP2, MMS19, MMUT, MOCS1, MOGS, MPC1, MPC2, MPI, MPST, MRC2, MRE11, MRPL16, MRPL19, MRPL22, MRPL23, MRPL37, MRPL39, MRPL40, MRPL44, MRPL48, MRPL49, MRPL58, MRPL9, MRPS11, MRPS17, MRPS18A, MRPS18B, MRPS2, MRPS22, MRPS23, MRPS30, MRPS31, MRPS35, MRRF, MSMO1, MSN, MSRA, MTAP, MTARC1, MTARC2, MTCH1, MTCH2, MTDH, MTFR1L, MTHFD1, MTHFD1L, MTX1, MVD, MVK, MVP, MXRA7, MYADM, MYBBP1A, MYH10, MYH14, MYH9, MYL12A, MYL6, MYL9, MYO1B, MYO1C, MYO1D, MYO1E, MYO6, MYOF, NAA50, NADK2, NAGA, NAMPT, NAPA, NARS1, NARS2, NBAS, NCBP1, NCBP2, NCDN, NCKAP1, NUCLEOLIN, NCSTN, NDRG1, NDUFA10, NDUFA12, NDUFA5, NDUFA6, NDUFA9, NDUFAF2, NDUFB10, NDUFB11, NDUFB3, NDUFB6, NDUFB7, NDUFS1, NDUFS3, NDUFS4, NDUFS7, NDUFV1, NECAP2, NEDD8, NEK9, NEMF, NES, NEU1, NEXN (PMID 34186270)
- NFU1, NHP2, NIBAN1, NIBAN2, NID2, NIF3L1, NIPSNAP1, NIT1, NIT2, NME1, NME1-NME2, NME2P1, NME3, NMT1, NMT2, NNMT, NNT, NOL9, NOMO1, NOP56, NOTCH2, NPC1, NPC2, NPM1, NPTN, NQO1, NQO2, NRBP1, NRCAM, NSDHL, NSF, NSFL1C, NT5DC1, NT5E, NTPCR, NUCB1, NUCB2, NUCKS1, NUDC, NUDT19, NUDT21, NUDT4, NUDT9, NUFIP2, NUMB, NUP205, OCIAD1, OGDH, OGFR, OLA1, OPA1, OPLAH, OSBP, OSBPL11, OSBPL8, OSTM1, OXCT1, P3H3, P4HA1, P4HA2, P4HB, PA2G4, PABPC1, PABPC4, PAFAH1B2, PAICS, PALLD, PALM, PALM2AKAP2, PALMD, PALS2, PAPSS1, PAPSS2, PBXIP1, PC, PCBD1, PCBP2, PCCA, PCCB, PCK1, PCK2, PCNP, PCOLCE, PCYOX1, PCYT1A, PCYT2, PDCD5, PDCD6IP, PDE3B, PDGFRB, PDHA1, PDHB, PDHX, PDIA3, PDIA4, PDIA6, PDK1, PDLIM1, PDLIM5, PDLIM7, PDXK, PEA15, PEBP1, PECR, PEDS1-UBE2V1, PEX11B, PEX19, PFAS, PFDN4, PFDN5, PFKL, PFKM, PFN2, PGAM1, PGD, PGK1, PGM1, PGM2, PGRMC1, PGRMC2, PHB1, PHB2, PHGDH, PHLDB1, PICALM, PIN4, PIP4K2A, PIR, PITPNA, PITRM1, PKM, PLBD2, PLCD1, PLD3, PLEC, PLEKHO2, PLIN1, PLIN2, PLIN3, PLIN4, PLOD2, PLPP1, PLPP3, PLS3, PLXNB2, PML, PMPCA, PMPCB, PMVK, PNN (PMID 34186270)
- PNP, PNPLA2, POFUT2, POGLUT1, POGLUT3, PON2, POR, POSTN, POTEE, PPIA, PPIB, PPIF, PPL, PPM1A, PPM1F, PPM1G, PPME1, PPOX, PPP1CB, PPP1R12A, PPP1R18, PPP1R1B, PPP2CA, PPP2CB, PPP2R1A, PPP2R2A, PPP2R5A, PPP2R5D, PPP3CA, PPP5C, PPP6C, PRDX2, PRDX3, PRDX4, PRDX6, PREB, PREP, PRKAA1, PRKACA, PRKACB, PRKAG1, PRKAR1A, PRKAR2A, PRKAR2B, PRKCA, PRKCD, PRKCSH, PRKDC, PRKRA, PRNP, PRPF40A, PRPF8, PRPS1, PRSS1, PRXL2A, PSAT1, PSIP1, PSMA1, PSMA3, PSMA4, PSMA5, PSMA6, PSMA7, PSMB1, PSMB2, PSMB3, PSMB5, PSMB6, PSMB7, PSMC2, PSMC3, PSMC4, PSMC5, PSMC6, PSMD11, PSMD12, PSMD13, PSMD14, PSMD3, PSMD4, PSMD7, PSMD8, PSME1, PSPC1, PTGES, PTGES3, PTGFRN, PTGIS, PTMA, PTPA, PTPN12, PTPN23, PTRH2, PTTG1IP, PTX3, PUF60, PURA, PXN, PYGB, PYGL, QARS1, QDPR, QPRT, RAB10, RAB11B, RAB12, RAB13, RAB14, RAB1A, RAB1B, RAB21, RAB23, RAB35, RAB3GAP1, RAB3GAP2, RAB6A, RAB9A, RABL6, RAC1, RACK1, RAD23A, RAD23B, RAI14, RALA, RALY, RAN, RANBP1, RANBP2, RANBP6, RANGAP1, RAP1A, RAP1B, RARS1, RASA1, RBBP9, RBM14, RBM3, RCN1, RCN2, RCN3, RDX, RECQL, REEP3, REEP5, REEP6, RER1, RETSAT, REXO2, RFTN1, RHOG (PMID 34186270)
- RIDA, RMDN1, RNPEP, ROCK1, ROCK2, RP2, RPA1, RPF2, RPL10A, RPL11, RPL12, RPL13, RPL13A, RPL15, RPL17, RPL18, RPL18A, RPL19, RPL21, RPL22, RPL23, RPL23A, RPL24, RPL26, RPL27, RPL27A, RPL28, RPL3, RPL30, RPL31, RPL32, RPL34, RPL35, RPL35A, RPL36, RPL36A, RPL36AL, RPL37, RPL37A, RPL4, RPL5, RPL6, RPL7, RPL7A, RPL8, RPLP0, RPLP2, RPN1, RPS11, RPS13, RPS14, RPS15, RPS16, RPS18, RPS19, RPS2, RPS21, RPS23, RPS24, RPS25, RPS26, RPS27L, RPS3, RPS4X, RPS5, RPS6, RPS7, RPS8, RPS9, RPSA, RRAGB, RRAS, RRAS2, RRBP1, RRP9, RRS1, RTCA, RTCB, RUVBL1, RWDD1, S100A10, S100A6, SACM1L, SAE1, SAFB, SAMHD1, SAMM50, SAR1A, SARS1, SART3, SBDS, SCAMP5, SCARB2, SCCPDH, SCD, SCO1, SCP2, SCRN1, SCRN2, SDC2, SDCBP, SDHA, SDHB, SDR39U1, SEC13, SEC16A, SEC22B, SEC23A, SEC24D, SEC61A1, SEC61B, SEC63, SELENBP1, SELENOF, SEPTIN11, SEPTIN2, SEPTIN7, SEPTIN9, SERBP1, SERINC1, SERPINB6, SERPINE1, SERPINE2, SERPINH1, SET, SF3B1, SF3B3, SFXN1, SFXN3, SGSH, SH3BGRL, SH3D19, SH3GLB1, SH3KBP1, SH3PXD2A, SHMT1, SHMT2, SKIC2, SKP1, SLC12A4, SLC16A1, SLC16A7, SLC17A5, SLC25A1, SLC25A11, SLC25A20, SLC25A22, SLC25A24, SLC25A3, SLC25A4 (PMID 34186270)
- SLC25A46, SLC25A6, SLC27A3, SLC35F6, SLC38A10, SLC39A7, SLC3A2, SLTM, MASP2, SMS, SND1, SNRPA, SNRPD1, SNRPE, SNTB1, SNTB2, SNX3, SNX9, SOD2, SORBS3, SORT1, SPAG9, SPART, SPCS1, SPCS2, SPRYD4, SPTAN1, SPTBN1, SQOR, SRI, SRP19, SRP72, SRPRA, SRPRB, SRR, SRRM2, SRRT, SRSF1, SRSF6, SSB, SSBP1, SSR1, SSR3, ST13, STAT1, STAT3, STAT5A, STBD1, STIM1, STK10, STMN1, STOM, STRAP, STT3A, STT3B, STX12, STX16, STX18, STX4, STX5, STX7, STXBP3, SUCLA2, SUCLG1, SUCLG2, SULT1A1, SUMF2, SUMO1, SUMO2, SUMO3, SUN2, SUOX, SUPT16H, SUPV3L1, SURF4, SWAP70, SYAP1, SYNCRIP, SYNM, SYNPO2, TAF15, TAGLN, TAGLN2, TALDO1, TARDBP, TATDN1, TBCB, TBCE, TBL2, TCEAL3, TCOF1, TCP1, TECR, TES, TF, TFAM, TFG, TFRC, TGFBI, TGOLN2, THBS1, THEM6, THOC5, THOP1, THRAP3, THRSP, THSD4, THY1, TIGAR, TIMM21, TIMM44, TK2, TKT, TLN1, TLN2, TM7SF2, TM9SF3, TMBIM1, TMCO1, TMED1, TMED10, TMED4, TMED7-TICAM2, TMED9, TMEM109, TMEM119, TMEM179B, CDC50A, TMEM43, TMEM87A, TMLHE, TMOD3, TMPO, TMSB4X, TMT1A, TMX3, TNC, CNOT12, TNPO1, TNS1, TOLLIP, TOM1, TOM1L2, TOMM34, TOMM40, TOMM70, TOP1, TOR1AIP1, TP53RK, TPD52L2 (PMID 34186270)
- TPM4, TPP1, TPR, TRA2B, TRAP1, TRIM22, TRIM25, TRMT10C, TSG101, TSPAN6, TST, TTYH3, TUBA1A, TUBA1C, TUBA4A, TUBB, TUBB2A, TUBB3, TUBB4B, TUBB6, TUFM, TWF1, TWF2, TXLNA, TXNDC12, TXNL1, TXNRD1, TXNRD2, U2AF1, U2AF2, U2SURP, UAP1, UBA1, UBE2G2, UBE2M, UBE2V2, UBE3C, UBLCP1, UBXN4, UCHL3, UFD1, UFL1, UGDH, UGGT1, UGP2, UMPS, UQCR10, UQCRC1, UQCRC2, UQCRFS1, UQCRQ, UROD, USO1, USP14, USP24, USP5, USP7, UTRN, UVRAG, VAC14, VAMP2, VAMP3, VARS1, VASP, VAT1, VCAN, VCL, VCP, VDAC1, VDAC2, VDAC3, VIM, VKORC1, VKORC1L1, VPS11, VPS13C, VPS26A, VPS26C, VPS29, VPS35, VPS50, VPS53, VTI1B, WARS1, WASHC2A, WASHC5, WASL, WBP2, WDFY1, WDR1, WDR11, WNK1, XPNPEP1, XPNPEP3, XPOT, XRCC5, XRCC6, XRN2, YARS1, YARS2, YBX1, YES1, YKT6, YWHAE, YWHAG, YWHAH, YWHAQ, YWHAZ, ZC3H15, ZMPSTE24, ZNF207, ZNF326, ZW10, ZYX (PMID 34186270)
- IFNA2, IL6 (PMID 39004390)
- ESR1 (PMID 38133387)
- INSL3 (PMID 28482050)

Bisphenol B results in increased expression of mRNA:
- ADORA1, CELSR2, DDIT4, EEIG1, FMN1, FOSL2, HSPA13, ICOSLG, IER3, IGF1R, JUN, KCNK6, MAGED4, MUC2, MYC, PVR, RARA, RNA18S5, RUNX2, SEMA3B, SLC7A11, SLC7A2, SLC7A5, STC2, TAPBP, TNFSF4, ZNF460 (PMID 32387340)
- AGR3, GREB1, MGP, MYB, PGR (PMID 28591870)
- ABCB1, CYP3A4, UGT1A1 (PMID 22214767)
- ANGPTL4, PDK4 (PMID 34627044)
- CYP19A1, STAR (PMID 33753083)
- HSD3B2 (PMID 37182577)

Bisphenol B results in decreased expression of mRNA:
- BCAS3, BIRC5, CCNA2, CD36, CDK1, CEBPA, CEBPB, CHURC1-FNTB, GPER1, KCNQ2, NICOL1, PHF19, PRH1-PRR4, PRKCD, PTEN, RNA45S5, SENP3-EIF4A1, SFPQ, SLC25A21, SLC39A8, SMC4, TMEM238, TTC28-AS1, ZNF771 (PMID 32387340)
- ALDH1A3, EPAS1, GABBR2, PRICKLE2-AS3, PSCA (PMID 28591870)
- CYP11A1, CYP17A1, SULT2A1, SULT2B1 (PMID 33753083)

Bisphenol B results in increased activity of protein:
- ESR1, ESR2 (PMID 30582956)
- AR (PMID 30951782)
- NR1I2 (PMID 22214767)
- NR1I3 (PMID 28927721)

Bisphenol B results in decreased activity of protein:
- AR (PMID 24563381)
- HSD11B2 (PMID 36871355)
- HSD3B1 (PMID 39313105)
- NR1I3 (PMID 30582956)

Bisphenol B binds to protein:
- ESR1 (PMID 30143207)
- ESR2 (PMID 34499926)
- GPER1 (PMID 28858478)
- SHBG (PMID 25349334)

Bisphenol B results in decreased expression of protein:
- ESR1 (PMID 24856822)

Interactions in context:
- bisphenol B inhibits the reaction [Dihydrotestosterone binds to and results in increased activity of AR protein] (PMID 27561732)
- bisphenol B inhibits the reaction [Dihydrotestosterone results in increased activity of AR protein] (PMID 30582956)
- bisphenol B inhibits the reaction [Testosterone binds to and results in increased activity of AR protein] (PMID 29392883)
- bisphenol B binds to and affects the activity of ESR1 protein (PMID 32387340)
- bisphenol B binds to and results in decreased activity of ESR1 protein (PMID 25012808)
- bisphenol B binds to and results in increased activity of ESR1 protein (PMID 25012808, 28591870, 29392883)
- [bisphenol B co-treated with bisphenol A] results in increased expression of ESR1 protein (PMID 38133387)
- bisphenol B inhibits the reaction [Estradiol binds to ESR1 protein] (PMID 31195007)
- bisphenol B results in increased activity of and affects the localization of ESR1 protein (PMID 21256200)
- Fulvestrant inhibits the reaction [bisphenol B results in increased activity of ESR1 protein] (PMID 31388671)
- bisphenol B inhibits the reaction [Estradiol binds to ESR2 protein] (PMID 31195007)
- bisphenol B inhibits the reaction [Estradiol results in increased expression of ESR2 mRNA] (PMID 34499926)
- bisphenol B binds to and results in increased activity of ESRRG protein (PMID 31127318)
- bisphenol B promotes the reaction [Estradiol results in increased expression of GREB1 mRNA] (PMID 24856822)
- bisphenol B affects the reaction [cholyl-lysylfluorescein binds to NR1H4 protein modified form] (PMID 36709907)
- 4-cumylphenol promotes the reaction [bisphenol B results in increased activity of NR1I2 protein] (PMID 22214767)
- bisphenol B inhibits the reaction [T0901317 binds to NR1I2 protein] (PMID 31195007)
- bisphenol B promotes the reaction [4-cumylphenol results in increased activity of NR1I2 protein] (PMID 22214767)
- bisphenol B inhibits the reaction [Clotrimazole binds to NR1I3 protein] (PMID 31195007)
- bisphenol B inhibits the reaction [Dexamethasone binds to NR3C1 protein] (PMID 28078411)
- bisphenol B inhibits the reaction [Hydrocortisone binds to NR3C1 protein] (PMID 31195007)
- bisphenol B inhibits the reaction [Hydrocortisone results in increased activity of NR3C1 protein] (PMID 30582956)
- bisphenol B inhibits the reaction [Aldosterone results in increased activity of NR3C2 protein] (PMID 30951782)
- bisphenol B inhibits the reaction [Progesterone binds to PGR protein] (PMID 31195007)
- bisphenol B binds to and results in increased activity of PPARD protein (PMID 34627044)
- bisphenol B binds to and results in decreased activity of PPARG protein (PMID 34186270)

Effects on cell and tissue processes:
- 4-(6-bromo-1,3-benzodioxol-5-yl)-3a,4,5,9b-3H-cyclopenta(c)quinoline inhibits the reaction [bisphenol B affects calcium ion homeostasis], in Breast, Cell Line, Tumor (PMID 28858478)
- bisphenol B affects calcium ion homeostasis, in Breast, Cell Line, Tumor (PMID 28858478)
- 4-(6-bromo-1,3-benzodioxol-5-yl)-3a,4,5,9b-3H-cyclopenta(c)quinoline inhibits the reaction [bisphenol B results in increased cAMP biosynthetic process], in Breast, Cell Line, Tumor (PMID 28858478)
- bisphenol B results in increased cAMP biosynthetic process, in Breast, Cell Line, Tumor (PMID 28858478)
- bisphenol B results in decreased cell population proliferation, in Granulosa Cells, Cells, Cultured (PMID 37182577)
- bisphenol B results in increased cell population proliferation, in MCF-7 Cells (PMID 24213142, 28616630)
- Fulvestrant inhibits the reaction [bisphenol B results in increased cell population proliferation], in MCF-7 Cells (PMID 24213142)
- bisphenol B affects cellular calcium ion homeostasis, in Spermatozoa, Intracellular Space (PMID 32508751)
- [bisphenol B affects cellular calcium ion homeostasis] which results in increased import of Calcium, in Spermatozoa, Intracellular Space (PMID 32508751)
- bisphenol B inhibits the reaction [[Progesterone affects cellular calcium ion homeostasis] which results in increased import of Calcium], in Spermatozoa, Intracellular Space (PMID 32508751)
- RU 1968 inhibits the reaction [[bisphenol B affects cellular calcium ion homeostasis] which results in increased import of Calcium], in Spermatozoa, Intracellular Space (PMID 32508751)
- bisphenol B results in decreased cellular metabolic process, in Embryonic Stem Cells (PMID 31812737)
- bisphenol B results in decreased cellular metabolic process, in Neural Stem Cells (PMID 31812737)
- bisphenol B results in decreased cellular metabolic process, in Adrenal Cortex, Cell Line, Tumor (PMID 33753083)
- bisphenol B affects cellular response to insulin stimulus, in Adipocytes (PMID 34186270)
- bisphenol B results in increased estrogen metabolic process, in Cell Line, Tumor (PMID 24563381)
- bisphenol B affects estrogen secretion, in Granulosa Cells, Cells, Cultured (PMID 37182577)
- [bisphenol B affects estrogen secretion] which results in decreased secretion of Estradiol, in Granulosa Cells, Cells, Cultured (PMID 37182577)
- bisphenol B affects fat cell differentiation, in Adipocytes (PMID 34186270)
- bisphenol B results in increased lipid droplet formation, in Hep G2 Cells (PMID 32763284)
- bisphenol B results in increased negative regulation of cell population proliferation, in HEK293 Cells (PMID 29555536)
- bisphenol B results in increased negative regulation of cell population proliferation, in Hep G2 Cells (PMID 32763284)
- bisphenol B affects neuron projection extension, in Neural Stem Cells (PMID 31812737)
- bisphenol B results in increased positive regulation of cell population proliferation, in Cell Line, Tumor (PMID 28591870)
- bisphenol B results in increased positive regulation of intracellular estrogen receptor signaling pathway, in Hep G2 Cells (PMID 31388671)
- Fulvestrant inhibits the reaction [bisphenol B results in increased positive regulation of intracellular estrogen receptor signaling pathway], in Hep G2 Cells (PMID 31388671)
- bisphenol B results in increased positive regulation of mitotic cell cycle, in HEK293 Cells (PMID 32387340)
- bisphenol B results in increased positive regulation of mitotic cell cycle, in MCF-7 Cells (PMID 32387340)
- bisphenol B affects progesterone secretion, in Granulosa Cells, Cells, Cultured (PMID 37182577)
- [bisphenol B affects progesterone secretion] which results in increased secretion of Progesterone, in Granulosa Cells, Cells, Cultured (PMID 37182577)
- bisphenol B affects steroid metabolic process, in Cell Line, Tumor (PMID 24563381)
- bisphenol B affects testosterone biosynthetic process, in Adrenal Cortex, Cell Line, Tumor (PMID 33753083)
- [bisphenol B affects testosterone biosynthetic process] which results in decreased abundance of Testosterone, in Adrenal Cortex, Cell Line, Tumor (PMID 33753083)
- bisphenol B results in decreased testosterone biosynthetic process, in Testis (PMID 28482050)
- bisphenol B results in decreased testosterone dehydrogenase [NAD(P)] activity, in Placenta, Microsomes (PMID 39313105)
- [bisphenol B results in decreased testosterone dehydrogenase [NAD(P)] activity] which results in decreased activity of HSD3B1 protein, in Placenta, Microsomes (PMID 39313105)
- 4-(6-bromo-1,3-benzodioxol-5-yl)-3a,4,5,9b-3H-cyclopenta(c)quinoline inhibits the reaction [bisphenol B results in increased wound healing, spreading of cells], in Breast, Cell Line, Tumor (PMID 28858478)
- bisphenol B results in increased wound healing, spreading of cells, in Breast, Cell Line, Tumor (PMID 28858478)
